Caption: Reaction Pathway for the Photochemical Formation of the Oxime, the Effect of Oxygen on the NO Radical and Reaction to Resynthesize t-BuONO from the Formed t-BuOH after HAT
Paper: Post-Polymerization
Modification of Polyethylene through
Photochemical Oximation and Consecutive Ketonization. Maartje Otten, et al. J Am Chem Soc. 2025 Jun 17;147(26). PMC12232331, F2
Pathway figure: Reaction Pathway for the Photochemical Formation of the Oxime, the Effect of Oxygen on the NO Radical and Reaction to Resynthesize t-BuONO from the Formed t-BuOH after HAT
